Reaction: S-Adenosyl-L-methionine + L-Noradrenaline <-> S-Adenosyl-L-homocysteine + L-Adrenaline (SABIO-RK)